Pathway: LPS O-antigen biosynthesis
Organism: Aggregatibacter actinomycetemcomitans (Actinobacillus actinomycetemcomitans) (Haemophilus actinomycetemcomitans)

Class: Bacterial outer membrane biogenesis

Member: GDP-mannose 4,6-dehydratase, gene gmd, UniProt Q9JRN5, EC 4.2.1.47
  GDP-alpha-D-mannose = GDP-4-dehydro-alpha-D-rhamnose + H2O [RHEA:23820] PMID:12444986
  Cofactors: NADP(+)
  Function: Catalyzes the conversion of GDP-D-mannose to GDP-4-dehydro-6-deoxy-D-mannose.
  Evidence for the pathway: experimental (PMID:12444986)
Member: dTDP-4-dehydrorhamnose reductase, gene rmlD, UniProt O66251, EC 1.1.1.133
  dTDP-beta-L-rhamnose + NADP(+) = dTDP-4-dehydro-beta-L-rhamnose + NADPH + H(+) [RHEA:21796] PMID:10702238
  Cofactors: Mg(2+)
  Evidence for the pathway: experimental (PMID:10702238)
Member: GDP-6-deoxy-D-talose 4-dehydrogenase, gene tld, UniProt Q9JRN7, EC 1.1.1.135
  GDP-6-deoxy-alpha-D-talose + NAD(+) = GDP-4-dehydro-alpha-D-rhamnose + NADH + H(+) [RHEA:10728] PMID:12444986
  GDP-6-deoxy-alpha-D-talose + NADP(+) = GDP-4-dehydro-alpha-D-rhamnose + NADPH + H(+) [RHEA:10724] PMID:12444986
  Evidence for the pathway: experimental (PMID:12444986)
Member: dTDP-6-deoxy-L-talose 4-dehydrogenase (NAD(+)), gene tll, UniProt O66256, EC 1.1.1.339
  dTDP-6-deoxy-beta-L-talose + NAD(+) = dTDP-4-dehydro-beta-L-rhamnose + NADH + H(+) [RHEA:34447] PMID:10702238
  Evidence for the pathway: experimental (PMID:10702238)
